Organism: Homo sapiens

Components:
ZFC3H1 (Zinc finger C3H1 domain-containing protein, UniProt O60293)
MTREX (Exosome RNA helicase MTR4, UniProt P42285)
RBM26 (RNA-binding protein 26, UniProt Q5T8P6)
PABPN1 (Polyadenylate-binding protein 2, UniProt Q86U42)
ZC3H3 (Zinc finger CCCH domain-containing protein 3, UniProt Q8IXZ2)

Comment: PSI-XML 2.5 interaction id 6356
EC: 3.6.4.13
Rhea reactions: RHEA:13065
Evidence: biological system reconstruction evidence based on inference from background scientific knowledge used in manual assertion (ECO:0005547)
References: PMID 31950173, PMID 35048984

Complex: Poly(A) tail exosome targeting complex, RBM26 variant
Complex Portal accession: CPX-2750
Also called: PAXT complex

Present in the nucleoplasm where it recognises and directs a subset of long and polyadenylated poly(A) RNAs for exosomal degradation. Most probably acts by disentangling ribonucleoprotein complexes and threading unwound RNAs into the nuclear exosome channel (CPX-476, CPX-591).

Properties: The core complex appears to consist of a tightly bound heterodimer of MTR4 and ZFC3H1, which is then complemented by more transient associations with various RNA binding proteins.

Gene Ontology: RNA binding (GO:0003723); RNA helicase activity (GO:0003724); nucleus (GO:0005634); RNA catabolic process (GO:0006401)